# Serpin
Organism: Homo sapiens
Source: UniProt family, family

Members (38):
1. AGT, HMSD, SERPINA1, SERPINA10, SERPINA11, SERPINA12, SERPINA13P, SERPINA2, SERPINA3, SERPINA4, SERPINA5, SERPINA6, SERPINA7, SERPINA9, SERPINB1, SERPINB10, SERPINB11, SERPINB12, SERPINB13, SERPINB2, SERPINB3, SERPINB4, SERPINB5, SERPINB6, SERPINB7, SERPINB8, SERPINB9, SERPINC1, SERPIND1, SERPINE1, SERPINE2, SERPINE3, SERPINF1, SERPINF2, SERPING1, SERPINH1, SERPINI1, SERPINI2